Candidate Homo sapiens genes, from OCR of the figure and alias matching: IRS2, IRS1, MTOR, EIF4E, TSC2
Candidate Mus musculus genes, from OCR of the figure and alias matching: Irs2, Irs1, ras, Mtor, Eif4e, Tsc2, Foxo1

Caption: PKR and the Insulin signaling pathway. After binding of the insulin receptor to its different ligands, its intracytosolic chains autophosphorylate on tyrosine residues and phosphorylate the two substrates IRS1 and IRS2 on tyrosine residues to recruit the SH2‑containing Phosphoinositol-3 kinase (PI3K). Lipid products generated by PI3K bind and activate Akt, which in turn activates mTORC1. The latter phosphorylates 4EBP1 and RSK (Ribosomal S6 kinase). As a result, 4EBP1 dissociates from the cap-binding eIF4E protein and RSK phosphorylates the S6 ribosomal protein. The outcome of this is an increase in translation. Activation of the insulin receptor triggers also the Mitogen Activated Protein Kinase (MAPK) cascade (reviewed in []) leading to the transcription of factors required for cell proliferation and cycle. Akt also negatively regulates the Forkhead BoxO transcription factor FOXO1 by phosphorylation. This maintains FOXO1 in the cytosol in a complex with the 14-3-3 protein and prevents gluconeogenesis or transcription of IRS2 when not needed. Retro-control of the insulin pathway occurs through phosphorylation of IRS1 on serine residues by Akt, mTOR, RSK and by PKR, the latter acting through the intermediate IKKβ or JNK kinases. This prevents its interaction with the insulin receptor. However, PKR can also positively activate the insulin signaling by triggering FOXO1 dephosphorylation through the phosphorylation of B56α, the regulatory subunit of the protein phosphatase PP2A.
Paper: dsRNA-Dependent Protein Kinase PKR and its Role in Stress, Signaling and HCV Infection. Stéphanie Dabo, et al. Viruses. 2012 Nov;4(11):2598-2635. PMC3509664, F3
Pathway figure: PKR and the Insulin signaling pathway
